# p53beta-MDM2 complex

Organism: Homo sapiens
Source: CORUM
Purification: coimmunoprecipitation
Reference: PMID 22487680

P53beta is a splice variant of TP53.

Subunits (2):
- MDM2 (MDM2 proto-oncogene): E3 ubiquitin-protein ligase Mdm2
- TP53 (tumor protein p53): Cellular tumor antigen p53
